Pathway figure: Non-coding RNA biomarkers in pancreatic ductal adenocarcinoma
Paper: Non-coding RNA biomarkers in pancreatic ductal adenocarcinoma. Geeta G. Sharma, et al. Semin Cancer Biol. ;75:153-168. PMC8035348, F4
Candidate Homo sapiens genes, from OCR of the figure and alias matching: OS9, PVT1, CDH1, EZH2, MALAT1, HOXA9, HOTTIP, HOTAIR, TH, RHOA, LDLRAD3, MIR625, MIR892B, PTN, MIR1253

Caption: Functional roles of lncRNAs and circRNAs in PDAC: The lncRNAs and circRNAs implicated in PDAC are shown. The left half of the circle shows the lncRNAs and their downstream targets, cellular phenotype and target genes or pathways affected. For example, HOTAIR interacts with EZH2 and binds to the promoter region of miR-34a. This binding leads to chromatin modification due to hypermethylation of miR-34a promoter repressing its expression. The lncRNA ENST00000480739 acts as an enhancer for OS9, increasing the expression of OS9. OS9 potentially binds to the ubiquitination complex comprised of prolyl hydroxylase (PHD) and other proteins which lead to the degradation of HIF-1α protein changing the hypoxic condition in the cells. The lncRNA PVT1 interacts with the SMAD2/3 proteins of the TGF-β/SMAD pathway, activating the expression of vimentin and inducing EMT changes in pancreatic cancer cells. The lncRNA MALAT1 interacts with EZH2 which in turn leads to the hypermethylation of E-cadherin promoter inhibiting its expression and increasing invasive potential of pancreatic cancer cells. The lncRNA HOTTIP regulate the expression of HOXA9, activating the Wnt-β-catenin pathway and increasing cancer stem cell properties of the pancreatic cancer cells. CircRNAs and their target miRNAs are shown in the right half of the circle. For example, circLDLRAD3 sequester miR-137-3p. In the absence of miR-137-3p, pleiotrophin (PTN) is expressed and leads to increased proliferation and invasion of pancreatic cancer cells. Circ0030235 inhibits the expression of miR-1253 and miR-1294 and leads to increased cell progression. Circ0007534 acts as a sponge for miR-625 and miR-892b and affects apoptosis. Circ-PDE8A targets miR-338 activating the MET/AKT pathway and increase invasive potential of pancreatic cancer cells. Circ-IARS increases the expression of RhoA by inhibiting miR-122 increasing the permeability and invasive potential of pancreatic cancer cells.
